EC 2.1.1.249: dimethylamine-corrinoid protein Co-methyltransferase (BRENDA)
Reaction: Dimethylamine + a [Co(I) dimethylamine-specific corrinoid protein] = a [methyl-Co(III) dimethylamine-specific corrinoid protein] + methylamine
Class: Transferases > Transferring one-carbon groups > Methyltransferases
Synonyms: dimethyl-12-HBI methyltransferase, dimethylamine methyltransferase, dimethylamine/5-hydroxybenzimidazolylcobamide methyltransferase, dimethylamine: corrinoid methyltransferase, dimethylamine:CoM methyltransferase, dimethylamine:corrinoid methyltransferase, DMA methyltransferase, DMA-MT, DMA:CoM methyltransferase, DMA:corrinoid methyltransferase, MtbB, MtbB1, MtbB2, MtbB3, MtcB
MetaCyc pathways: methanogenesis from dimethylamine

Protein:
- DSM 3647, genes mtbB1 and mtbB2C2; Methanosarcina mazei, Methanosarcina mazei Goe1 [Veit 2005]
- DSM 804; Methanosarcina barkeri, Methanosarcina barkeri Fusaro / DSM 804 [Wassenaar 1998a]
- Fusaro; Methanosarcina barkeri, Methanosarcina barkeri DSM 804 [Wassenaar 1998b]
- gene mtbB; Methanosarcina barkeri [Ferguson 2009]
- gene mtbB1; Methanosarcina barkeri [Bose 2006]
- mtbB1 (O93661); Methanosarcina barkeri [Ferguson 2000]
- mtbB1 (O93661), mtbB3 (Q9P9M9), mtbB2 (Q9P9N0) (mtbB1 (O93661): MtbB1; genes mtbB1, mtbB2, or mtbB3; mtbB3 (Q9P9M9): MtbB3; gene mtbB3; mtbB2 (Q9P9N0): mtbB2; gene mtbB2); Methanosarcina barkeri [Paul 2000]
- mtbB2 (Q9P9N0) (gene mtbB); Methanosarcina barkeri, Methanosarcina barkeri MS / DSM 800 [Soares 2005]
- mtmB1 (O30642) (gene mtbB); Methanosarcina barkeri [Krzycki 2004]

Reaction and mechanism:
- dimethylamine + a [Co(I) dimethylamine-specific corrinoid protein] = a [methyl-Co(III) dimethylamine-specific corrinoid protein] + methylamine (mechanism of the dimethylamine/coenzyme M methyltransfer, detailed overview); Methanosarcina barkeri [Wassenaar 1998b]

Natural substrates and products:
- MtbB1 demethylates dimethylamine and specifically methylates the corrinoid prosthetic group of MtbC, which is subsequently demethylated by MtbA to methylate coenzyme M during methanogenesis from dimethylamine. A MtbB1to corrinoid protein MtbC ratio of 1 is optimal for coenzyme M methylation with dimethylamine. MtbB1 methylated either corrinoid bound to MtbC or free cob(I)alamin with dimethylamine, indicating MtbB1 carries an active site for dimethylamine demethylation and corrinoid methylation; Methanosarcina barkeri [Bose 2006]
- dimethylamine + a [Co(I) dimethylamine-specific corrinoid protein] -> a [methyl-Co(III) dimethylamine-specific corrinoid protein] + methylamine; Methanosarcina barkeri, Methanosarcina barkeri Fusaro / DSM 804, Methanosarcina barkeri DSM 804, Methanosarcina mazei, Methanosarcina mazei Goe1 [Bose 2006, Krzycki 2004, Wassenaar 1998a, Wassenaar 1998b, Paul 2000, Veit 2005, Ferguson 2009]
- dimethylamine + a [Co(I) methylamine-specific corrinoid protein] -> a [methyl-Co(III) dimethylamine-specific corrinoid protein] + methylamine; Methanosarcina barkeri, Methanosarcina barkeri MS / DSM 800 [Soares 2005]

Substrates and products:
- dimethylamine-dependent methylation of free cobalamin by MtbB1, kinetics, overview; Methanosarcina barkeri [Bose 2006]
- dimethylamine + a [Co(I) dimethylamine-specific corrinoid protein] -> a [methyl-Co(III) dimethylamine-specific corrinoid protein] + methylamine; Methanosarcina barkeri, Methanosarcina barkeri MS / DSM 800 [Soares 2005]
- dimethylamine + a [Co(I) dimethylamine-specific corrinoid protein] -> a [methyl-Co(III) dimethylamine-specific corrinoid protein] + methylamine (methylation of the corrinoid prosthetic group); Methanosarcina barkeri, Methanosarcina barkeri Fusaro / DSM 804 [Wassenaar 1998a]
- dimethylamine + a [Co(I) dimethylamine-specific corrinoid protein] -> a [methyl-Co(III) dimethylamine-specific corrinoid protein] + methylamine (the DMA methyltransferase cognate corrinoid protein MtbC); Methanosarcina barkeri [Paul 2000]
- dimethylamine + a [Co(I) dimethylamine-specific corrinoid protein] -> a [methyl-Co(III) dimethylamine-specific corrinoid protein] + methylamine (the enzyme demethylates dimethylamine and specifically methylates the corrinoid prosthetic group of the corrinoid protein MtbC); Methanosarcina barkeri [Ferguson 2000]
- dimethylamine + a [Co(I) dimethylamine-specific corrinoid protein] -> a [methyl-Co(III) dimethylamine-specific corrinoid protein] + methylamine (the methylation is specifically reversed by methylamine); Methanosarcina barkeri, Methanosarcina barkeri DSM 804 [Wassenaar 1998b]

Cofactors:
- Co(I) dimethylamine-specific corrinoid protein (corrinoid prosthetic group); Methanosarcina barkeri [Wassenaar 1998b]
- corrinoid protein (prosthetic group, with a corrinoid content of 0.9 mol B12/mol holoenzyme); Methanosarcina barkeri [Wassenaar 1998a]

Metals and ions:
- Co(I) dimethylamine-specific corrinoid protein, prosthetic group; Methanosarcina barkeri [Wassenaar 1998b]
- analysis of the metal content of MtbB1 by plasma emission spectroscopy revealed no detectable cobalt with a lower limit of detection for cobalt of 0.04 mol of cobalt/mol of polypeptide; Methanosarcina barkeri [Bose 2006]
- Zn2+ (0.43 mol of zinc/mol of polypeptide); Methanosarcina barkeri [Bose 2006]

Activators (+):
- as isolated, DMA-MT is inactive, but it can enzymically be reactivated by methyltransferase activating protein, ATP, and hydrogenase; Methanosarcina barkeri [Wassenaar 1998a, Wassenaar 1998b]
- ATP (acts as a powerful allosteric effector on the methyltransferase reaction. ATP serves as the substrate for MAP, which, after being phosphorylated by ATP, operates in the reductive activation of the corrinoid methyltransferase); Methanosarcina barkeri [Wassenaar 1998a, Wassenaar 1998b]
- methyltransferase activating protein (MAP, dependent on. ATP serves as the substrate for MAP, which, after being phosphorylated by ATP, operates in the reductive activation of the corrinoid methyltransferase); Methanosarcina barkeri [Wassenaar 1998a, Wassenaar 1998b]
- RamA (a 60-kDa monomeric iron sulfur protein, is a protein required for reductive activation of corrinoid-dependent methylamine methyltransferase reactions in methanogenic archaea, it is required for in vitro ATP-dependent reductive activation of dimethylamine:CoM methyl transfer mediating the ATP-dependent reductive activation of Co(II) corrinoid to the Co(I) state for the trimethylamine corrinoid protein, MtbC, overview); Methanosarcina barkeri [Ferguson 2009]

Inhibitors (-):
- Monomethylamine (MMA, acts as competitive inhibitor of the reaction. The methylation is specifically reversed by MMA); Methanosarcina barkeri [Wassenaar 1998b]
- Monomethylamine (competitive inhibitor); Methanosarcina barkeri [Wassenaar 1998a]

Ki:
- 4.5 mM for Monomethylamine (pH 7.0, 37°C); Methanosarcina barkeri [Wassenaar 1998a]

Specific activity:
- 1.74 µmol/min/mg (pH 7.4, 37°C); Methanosarcina barkeri [Wassenaar 1998b]
- 1.89 µmol/min/mg (purified enzyme, pH 6.5, 23°C); Methanosarcina barkeri [Bose 2006]

Function:
- MtbB1 is a 230-kDa protein composed of 51-kDa subunits that do not possess a corrinoid prosthetic group; Methanosarcina barkeri [Bose 2006]
- as-isolated DMA-MT is inactive. The enzyme can be reactivated to yield the methylated B12-HBI prosthetic group by a system that comprises a methyl donor, a reductant, ATP and one (or more) component(s) present in the partially purified methyltransferase activating protein, MAP, fraction; Methanosarcina barkeri [Wassenaar 1998a, Wassenaar 1998b]
- single in-frame amber UAG codons are found in the genes encoding MtmB, MtbB, or MttB, the methyltransferases initiating methane formation from monomethylamine, dimethylamine, or trimethylamine, respectively, in certain Archaea. The amber codon codes for pyrrolysine, the 22nd genetically encoded amino acid found in nature; Methanosarcina barkeri [Soares 2005]
- metabolism (archaeal methane formation from methylamines is initiated by distinct methyltransferases with specificity for monomethylamine, dimethylamine, or trimethylamine. Each methylamine methyltransferase methylates a cognate corrinoid protein, which is subsequently demethylated by a second methyltransferase to form methyl-coenzyme M, the direct methane precursor); Methanosarcina barkeri [Ferguson 2009]
- metabolism (biochemistry of methane formation by Methanosarcina species from monomethylamine, dimethylamine, and trimethylamine: methanogenesis from these substrates is initiated by three methyltransferases that specifically methylate their cognate corrinoid proteins with one of these methylamines, cf. EC 2.1.1.250 and EC 2.1.1.248, overview); Methanosarcina barkeri [Krzycki 2004]
- metabolism (highly purified dimethylamine: corrinoid methyltransferase MtbB1, corrinoid protein MtbC, and methylcorrinoid:coenzyme M methyltransferase MtbA, EC 2.1.1.247, are sufficient to catalyze in vitro CoM methylation by DMA); Methanosarcina barkeri [Bose 2006]
- metabolism (the methyl group bound to the corrinoid prosthetic group of DMA-MT is subsequently transferred to coenzyme M in a reaction mediated by methylcobalamin/coenzyme M methyltransferase isoenzyme II, EC 2.1.1.247, which binds with high affinity to DMA-MT); Methanosarcina barkeri [Wassenaar 1998b]
- metabolism (three different methyltransferases initiate methanogenesis from trimethylamine, dimethylamine, or monomethylamine by methylating different cognate corrinoid proteins that are subsequently used to methylate coenzyme M); Methanosarcina barkeri [Paul 2000]
- metabolism (when growing on trimethylamine, nitrogen fixation does not occur in the cells, indicating that ammonium released during trimethylamine degradation is sufficient to serve as a nitrogen source and represses nif gene induction, transcriptional regulation of soluble methyltransferases, which catalyze the initial step of methylamine consumption by methanogenesis, in response to different carbon and nitrogen sources, overview. Transcription of the operon encoding DMA methyltransferase is not regulated in response to the nitrogen source. Regulation of soluble methyltransferases in response to different nitrogen and carbon sources, overview); Methanosarcina mazei [Veit 2005]
- physiological function (the enzyme is involved in the corrinoid-dependent demethylation of methylamines, which are used for coenzyme M methylation); Methanosarcina barkeri [Krzycki 2004]

Source tissue:
- culture condition:trimethylamine-grown cell; Methanosarcina barkeri [Wassenaar 1998a]

Subunits:
- homotetramer or possibly homopentamer, 4 or 5 * 51000, SDS-PAGE; Methanosarcina barkeri [Ferguson 2000]
- mass spectrometric structure analysis, overview, primary structure of MtbB; Methanosarcina barkeri [Soares 2005]
- x * 50000, SDS-PAGE; Methanosarcina barkeri [Paul 2000]
- homodimer (2 * 50000, SDS-PAGE); Methanosarcina barkeri [Wassenaar 1998a]
- monomer (1 * 50000); Methanosarcina barkeri [Krzycki 2004]
- oligomer (x * 51000, SDS-PAGE); Methanosarcina barkeri [Bose 2006]

Molecular weight:
- 100000 Da (gel filtration); Methanosarcina barkeri [Wassenaar 1998a]
- 230000 Da (gel filtration); Methanosarcina barkeri [Bose 2006, Ferguson 2000]
- 50000 Da (1 * 50000); Methanosarcina barkeri [Krzycki 2004]
- 50000 Da (2 * 50000, SDS-PAGE); Methanosarcina barkeri [Wassenaar 1998a]
- 50000 Da (x * 50000, SDS-PAGE); Methanosarcina barkeri [Paul 2000]
- 51000 Da (homotetramer or possibly homopentamer, 4 or 5 * 51000, SDS-PAGE); Methanosarcina barkeri [Ferguson 2000]
- 51000 Da (x * 51000, SDS-PAGE); Methanosarcina barkeri [Bose 2006]

pH optimum:
- 6.5 (assay at); Methanosarcina barkeri [Bose 2006]
- 6.9; Methanosarcina barkeri [Wassenaar 1998a]
- 7 (assay at); Methanosarcina barkeri [Wassenaar 1998b]

Temperature optimum:
- 23 °C (assay at); Methanosarcina barkeri [Bose 2006]
- 37 °C (assay at); Methanosarcina barkeri [Wassenaar 1998b]
- 46 °C; Methanosarcina barkeri [Wassenaar 1998a]

Temperature range:
- 20-46 °C (rapid decline of activity above 46°C, inactive at 55°C); Methanosarcina barkeri [Wassenaar 1998a]

pI:
- 4.7 (isoelectric focusing); Methanosarcina barkeri [Wassenaar 1998a]

Cloning:
- gene mtbB; Methanosarcina barkeri [Soares 2005]
- gene mtbB, DNA and amino acid sequence determination and analysis, UAG is not the stop codon in the encoding gene, no UAG modification; Methanosarcina barkeri [Krzycki 2004]
- gene mtbB2, DNA and amino acid sequence determination and analysis, homology sequence comparison, co-transcription with of gene mttB encoding the TMA methyltransferase. The genes, organized on the chromosome in the order mtbC, mttB, mttC, mttP, and mtbB1, form a single transcriptional unit. The genes encoding the three types of methyltransferases that initiate methanogenesis from methylamine contain in-frame amber codons that are suppressed during expression of the characterized methyltransferases; Methanosarcina barkeri [Paul 2000]
- gene mtbB3, DNA and amino acid sequence determination and analysis, homology sequence comparison, co-transcription with of gene mttB encoding the TMA methyltransferase. The genes, organized on the chromosome in the order mtbC, mttB, mttC, mttP, and mtbB1, form a single transcriptional unit. The genes encoding the three types of methyltransferases that initiate methanogenesis from methylamine contain in-frame amber codons that are suppressed during expression of the characterized methyltransferases; Methanosarcina barkeri [Paul 2000]
- genes mtbB1 and mtbB2C2, operon encoding DMA methylamine methyltransferase, quantitative RT-PCR expression analysis, comparison with other methylamine methyltransferases, overview. Transcriptional regulation of genes encoding methylamine methyltransferases in cells growing on trimethylamine or methanol in the presence of ammonium, overview; Methanosarcina mazei [Veit 2005]
- genes mtbB1, mtbB2, and mtbB3, DNA and amino acid sequence determination and analysis, homology sequence comparison, co-transcription with of gene mttB encoding the TMA methyltransferase. The genes, organized on the chromosome in the order mtbC, mttB, mttC, mttP, and mtbB1, form a single transcriptional unit. The genes encoding the three types of methyltransferases that initiate methanogenesis from methylamine contain in-frame amber codons that are suppressed during expression of the characterized methyltransferases; Methanosarcina barkeri [Paul 2000]

Purification:
- native enzyme 35.2fold MtbB1 by two steps of anion exchange chromatography, and adsorption and hydrophobic interaction chromatography; Methanosarcina barkeri [Bose 2006]
- native enzyme 62.8fold by ammonium sulfate fractionation, hydrophobic interaction chromatography, ultrafiltration, and anion exchange chromatography; Methanosarcina barkeri [Wassenaar 1998a]
- native enzyme by three different steps of anion exchange chromatography, adsorption and hydrophobic interaction chromatography; Methanosarcina barkeri [Soares 2005]
- native enzyme to homogeneity; Methanosarcina barkeri [Wassenaar 1998b]

Names used:
- dimethyl-12-HBI methyltransferase; Methanosarcina barkeri [Wassenaar 1998a]
- dimethylamine methyltransferase; Methanosarcina barkeri [Paul 2000]
- dimethylamine/5-hydroxybenzimidazolylcobamide methyltransferase; Methanosarcina barkeri [Wassenaar 1998a, Wassenaar 1998b]
- dimethylamine: corrinoid methyltransferase; Methanosarcina barkeri [Bose 2006]
- dimethylamine:CoM methyltransferase; Methanosarcina barkeri [Soares 2005]
- dimethylamine:corrinoid methyltransferase; Methanosarcina barkeri [Ferguson 2000]
- DMA methyltransferase; Methanosarcina barkeri [Krzycki 2004, Paul 2000, Soares 2005]
- DMA-MT; Methanosarcina barkeri [Wassenaar 1998a, Wassenaar 1998b]
- DMA:CoM methyltransferase; Methanosarcina barkeri [Ferguson 2009]
- DMA:corrinoid methyltransferase; Methanosarcina barkeri [Bose 2006]
- MtbB; Methanosarcina barkeri [Krzycki 2004, Paul 2000, Soares 2005]
- MtbB1; Methanosarcina barkeri [Bose 2006, Ferguson 2000]
- MtbB2; Methanosarcina barkeri [Paul 2000]
- MtbB3; Methanosarcina barkeri [Paul 2000]
- MtcB; Methanosarcina barkeri [Ferguson 2009]

References:
[Bose 2006] Bose, A.; Pritchett, M.A.; Rother, M.; Metcalf, W.W. Differential regulation of the three methanol methyltransferase isozymes in Methanosarcina acetivorans C2A (2006), J. Bacteriol., 188, 7274-7283.
[Krzycki 2004] Krzycki, J. Function of genetically encoded pyrrolysine in corrinoid-dependent methylamine methyltransferases (2004), Curr. Opin. Chem. Biol., 8, 484-491.
[Wassenaar 1998a] Wassenaar, R.; Keltjens, J.; Van Der Drift, C.; Vogels, G. Purification and characterization of dimethylamine: 5-hydroxybenzimidazolyl-cobamide methyltransferase from Methanosarcina barkeri Fusaro (1998), Eur. J. Biochem., 253, 692-697.
[Wassenaar 1998b] Wassenaar, R.; Keltjens, J.; Van Der Drift, C. Activation and reaction kinetics of the dimethylamine/coenzyme M methyltransfer in Methanosarcina barkeri strain Fusaro (1998), Eur. J. Biochem., 258, 597-602.
[Paul 2000] Paul, L.; Ferguson Jr., D.; Krzycki, J. The trimethylamine methyltransferase gene and multiple dimethylamine methyltransferase genes of Methanosarcina barkeri contain in-frame and read-through amber codons (2000), J. Bacteriol., 182, 2520-2529.
[Veit 2005] Veit, K.; Ehlers, C.; Schmitz, R. Effects of nitrogen and carbon sources on transcription of soluble methyltransferases in Methanosarcina mazei strain Gö1 (2005), J. Bacteriol., 187, 6147-6154.
[Soares 2005] Soares, J.; Zhang, L.; Pitsch, R.; Kleinholz, N.; Jones, R.; Wolff, J.; Amster, J.; Green-Church, K.; Krzyck, J. The residue mass of L-pyrrolysine in three distinct methylamine methyltransferases (2005), J. Biol. Chem., 280, 36962-36969.
[Ferguson 2009] Ferguson, T.; Soares, J.; Lienard, T.; Gottschalk, G.; Krzycki, J. RamA, a protein required for reductive activation of corrinoid-dependent methylamine methyltransferase reactions in methanogenic archaea (2009), J. Biol. Chem., 284, 2285-2295.
[Ferguson 2000] Ferguson, D.J.; Gorlatova, N.; Grahame, D.A.; Krzycki, J.A. Reconstitution of dimethylamine:coenzyme M methyl transfer with a discrete corrinoid protein and two methyltransferases purified from Methanosarcina barkeri (2000), J. Biol. Chem., 275, 29053-29060.